MNXR206480: reaction in the MetaNetX namespace

Reaction: pravastatin glucuronide [side 1] + H(+) [side 2] + ADP [side 2] + phosphate [side 2] = pravastatin glucuronide [side 2] + ATP [side 2] + H2O [side 2]
Mass and charge balanced. Transport between compartments.
Compounds:
- pravastatin glucuronide (MNXM1583025; vmhM:pvsgluc), C29H42NaO13, charge -1, SMILES CCC(C)C(=O)OC1CC(OC2OC(C(=O)[O-])C(O)C(O)C2O)C=C2C=CC(C)C(CCC(O)CC(O)CC(=O)[O-])C21.[Na+]
- H(+) (MNXM1; mnx:PROTON), H, charge 1, SMILES [H+]
- ADP (MNXM40333; chebi:456216), C10H12N5O10P2, charge -3, SMILES NC1=NC=NC2=C1N=CN2[C@@H]1O[C@H](COP(=O)([O-])OP(=O)([O-])[O-])[C@@H](O)[C@H]1O
- phosphate (MNXM9; chebi:43474), HO4P, charge -2, SMILES [H]OP(=O)([O-])[O-]
- ATP (MNXM3; chebi:30616), C10H12N5O13P3, charge -4, SMILES NC1=NC=NC2=C1N=CN2[C@@H]1O[C@H](COP(=O)([O-])OP(=O)([O-])OP(=O)([O-])[O-])[C@@H](O)[C@H]1O
- H2O (WATER; mnx:WATER), H2O, charge 0, SMILES [H]O[H]

The same reaction in each source database:
- VMH PVSGLUCteb: Water [cytosol] + ATP [cytosol] + pravastatin glucuronide [cytosol] => h [cytosol] + ADP [cytosol] + hydrogenphosphate [cytosol] + pravastatin glucuronide [extracellular]
